Levopimarinal (cpd08684) in ModelSEED biochemistry

formula C20H30O, charge 0, mass 286.0; SMILES CC(C)C1=CC[C@H]2C(=C1)CC[C@@H]1[C@]2(C)CCC[C@@]1(C)C=O; InChIKey QAOPEXQKBQUUSQ-LWYYNNOASA-N

Synonyms: (1R,4aR,4bS,10aR)-7-isopropyl-1,4a-dimethyl-1,2,3,4,4a,4b,5,9,10,10a-decahydrophenanthrene-1-carbaldehyde; abieta-8(14),12-dien-18-al; levopimaradien-18-al; levopimaral

KEGG C11886; ChEBI 52483

Formed in:
- Levopimarinol => 2 H+ + Levopimarinal (rxn04228, EC 1.14.13.-)
- NADPH + O2 + H+ + Levopimarinol => 2 H2O + NADP + Levopimarinal (rxn49757)
Consumed in:
- Levopimarinal => L-Pimaric acid (rxn04231)